Pathway figure: Duality of human oncoproteins: drivers of cancer and congenital disorders
Paper: The duality of human oncoproteins: drivers of cancer and congenital disorders. Pau Castel, et al. Nat Rev Cancer. ;20(7):383-397. PMC7787056, F4
Possible Homo sapiens genes, matched automatically to the figure's text: KIT, RET, ALK, EGFR

Caption: Most human oncoproteins are core components of the signalling pathways that regulate cell growth, division and proliferation. Among these, three major groups can be easily recognized: the receptor tyrosine kinase (RTK), PI3K-AKT and RAS-MAPK pathways. a | RTK pathway. Mutations in RTK genes often lead to ligand-independent activation of the receptor and signal through downstream pathways such as the PI3K, MAPK, signal transducer and activator of transcription (STAT) and SRC pathways. Most germline mutations in RTK genes lead to tumour predisposition syndromes. b | RAS-MAPK pathway. Mutations in genes in this pathway generally lead to cell cycle progression and proliferation. Activating mutations in the RAS gene isoforms (NRAS, HRAS and KRAS) are frequent in congenital disorders and cancer, but are mostly incompatible with life in the germline. Most germline syndromes include weak activating variants of the oncoproteins, such as the variants found cardiofaciocutaneous syndrome. Mutations in the genes encoding the trimeric G protein-associated GTPases GNAS, GNAQ and GNA11 cause syndromes characterized by their skin involvement, such as McCune-Albright syndome and Sturge-Weber syndrome. c | PI3K-AKT pathway. This is an important pathway that mainly regulates cell growth. Most mutations affecting PIK3CA, the PI3Ka isoform that generates phosphoinositide 3,4,5-trisphosphate, result in syndromes with severe overgrowth and vascular involvement. This is also true for AKT1 mutations in Proteus syndrome. Germline mutations in PIK3CD, the PI3Kδ isoform mostly expressed in lymphocytes, cause a syndrome characterized by immunodeficiency. ALK, anaplastic lymphoma kinase; EGFR, epidermal growth factor receptor; FGFR, fibroblast growth factor receptor; GIST, gastrointestinal stromal tumour; mTORC1, mechanistic target of rapamycin complex 1.
